# Choline fenofibrate (USAN/INN)
KEGG drug D08890
Also called: Trilipix (TN)

[Properties]
- Formula: C17H14ClO4. C5H14NO
- Exact mass: 421.1656
- Mol weight: 421.91

[Efficacy]
- Antihyperlipidemic, Triglyceride synthesis inhibitor, Peroxisome proliferator-activated receptor (PPAR) alpha agonist

[Diseases]
- Hypertriglyceridemia
- Primary hypercholesterolemia or mixed dyslipidemia

[Targets]
- NR1C1 (PPARA)

[Pathways of the targets]
- PPAR signaling pathway (hsa03320)
- Adipocytokine signaling pathway (hsa04920)

[Metabolism]
- Enzyme: UGT

[Class]
- Hypolipidemic agent
- DG01946  Hypolipidemic agent
- DG01733  PPAR alpha agonist
- DG01547  Fibrate
- Metabolizing enzyme substrate
- DG02924  UGT substrate

[Classification]
- Anatomical Therapeutic Chemical (ATC) classification > C CARDIOVASCULAR SYSTEM > C10 LIPID MODIFYING AGENTS > C10A LIPID MODIFYING AGENTS, PLAIN > C10AB Fibrates > C10AB11 Choline fenofibrate
- USP drug classification > Cardiovascular Agents > Dyslipidemics, Fibric Acid Derivatives > Choline Fenofibrate
- Drug groups > Hypolipidemic agent > DG01946  Hypolipidemic agent > DG01733  PPAR alpha agonist > DG01547  Fibrate > DG01548  Fenofibrate
- Drug groups > Metabolizing enzyme substrate > DG02924  UGT substrate > DG01548  Fenofibrate
- Target-based classification of drugs > Nuclear receptors > Thyroid hormone like receptors > Peroxisome proliferator-activated receptor (PPAR) > NR1C1 (PPARA)
- Drug metabolizing enzymes and transporters [br08309.html] > Drug metabolizing enzymes

[Comment]
- Clofibrate derivative
- ATC code: C10AB11
- Chemical structure group: DG01548
- Product (DG01548): D00565<JP/US> D08890<US>

[Cross-references]
- CAS: 856676-23-8
- PubChem: 96025573
- LigandBox: D08890
